An enzyme class
Reactions measured:
- NAD+ + Coenzyme A + 3-Oxopropanoate <-> NADH + H+ + CO2 + Acetyl-CoA
- NADP+ + Coenzyme A + 3-Oxopropanoate <-> H+ + NADPH + CO2 + Acetyl-CoA
- NADP+ + Coenzyme A + 3-Oxopropanoate <-> H+ + NADPH + Malonyl-CoA
- NAD+ + Coenzyme A + (S)-Methylmalonate semialdehyde <-> NADH + H+ + (R)-2-Methyl-3-oxopropanoyl-CoA

EC 1.2.1.18, malonate-semialdehyde dehydrogenase (acetylating) (SABIO-RK enzyme)
Other names: 3-oxopropanoate:NAD(P)+ oxidoreductase (decarboxylating, CoA-acetylating); malonic semialdehyde oxidative decarboxylase
Class: Oxidoreductases > Acting on the aldehyde or oxo group of donors > With NAD(+) or NADP(+) as acceptor